Relations of Homo sapiens PANK2 in HumanCyc, through Pathway Commons
These relations were computed from reaction records, so a cited paper may support only one of the underlying steps.

PANK2 catalyses a step that follows the step catalysed by VNN1 [PMID 10567687, 11491533]; VNN2 [PMID 10567687, 11491533]; VNN3P [PMID 10567687, 11491533].